# L-threonyl-[L-threonyl-carrier protein] 4-chlorinase
KEGG ortholog K28679
Symbol: syrB2
EC: 1.14.20.15
